A human gene variant entry

Variations:
* translocation t(3;21)(q26;q22)

Networks:
* TGFB signaling (cancer) (nt06218)
* Chronic myeloid leukemia (nt06276)

Diseases:
* Chronic myeloid leukemia (H00004)

The variant described above: AML1-EVI1 fusion
KEGG variant 861v1, Homo sapiens
Type: 
Gene: RUNX1  runt-related transcription factor 1 isoform AML1b

References:
* Mitani K. Molecular mechanisms of leukemogenesis by AML1/EVI-1. Oncogene 23:4263-9 (2004) doi:10.1038/sj.onc.1207777
* Kurokawa M et al. The t(3;21) fusion product, AML1/Evi-1, interacts with Smad3 and blocks transforming growth factor-beta-mediated growth inhibition of myeloid cells. Blood 92:4003-12 (1998) PMID:9834202
* Dong M and Blobe GC. Role of transforming growth factor-beta in hematologic malignancies. Blood 107:4589-96 (2006) doi:10.1182/blood-2005-10-4169
